A glycan

[Properties]
* Mass: 680.6
* Composition: (GalNAc)2 (GlcA)1 (S)1

[Pathways]
* Glycosaminoglycan degradation (map00531)
* Metabolic pathways (map01100)

[Modules]
* Dermatan sulfate degradation (M00076)
* Chondroitin sulfate degradation (M00077)

The glycan described above: (GalNAc)2 (GlcA)1 (S)1
KEGG glycan G13043

[Cross-references]
* GlyTouCan: G81393WR
* JCGGDB: JCGG-STR016159
